DTX3L induced NLRP3 ubiquitination inhibit R28 cell pyroptosis in OGD/R injury.
Source: Biofactoid, through Pathway Commons. Organism: Homo sapiens.
Genes (2): DTX3, NLRP3
These relations were computed from reaction records, so a cited paper may support only one of the underlying steps.

Network:
- DTX3 changes the state of NLRP3.